BAZ1B: innate immunity interactions
Curated in InnateDB. Organism: Homo sapiens.

- RNF2 interacts with BAZ1B (physical association). anti bait coimmunoprecipitation, epithelial cell, prostate gland, PMID 24457600; affinity chromatography technology, PMID 24457600